Reaction: octaketide SEK4b = chrysophanol-9-anthrone
Not balanced or not checked.
Compounds:
- octaketide SEK4b (MNXM12513; metacycM:CPD-11556), C16H13O7, charge -1, SMILES CC1=C2C(=O)CC(O)(CC3=CC([O-])=CC(=O)O3)OC2=CC(O)=C1
- chrysophanol-9-anthrone (MNXM8421; chebi:3686), C15H12O3, charge 0, SMILES CC1=CC2=C(C(=O)C3=C(C=CC=C3O)C2)C(O)=C1

The same reaction in each source database:
- ModelSEED: SEK4b = Chrysarobin

Names: RXN-10753.c

Source identifiers: ModelSEED rxn21100
MetaNetX MNXR116503
